L-Lyxitol (cpd00417) in ModelSEED biochemistry

formula C5H12O5, charge 0, mass 152.0; SMILES OC[C@H](O)C(O)[C@@H](O)CO; InChIKey HEBKCHPVOIAQTA-IMJSIDKUSA-N

Synonyms: (2S,4S)-pentane-1,2,3,4,5-pentol; 1,2,3,4,5-pentanepentol; L-Arabinitol; L-Arabinol; L-Arabitol; L-arabinitol; L-arabinol; L-arabitol

KEGG C00532; MetaCyc L-ARABITOL; ChEBI 18403; BiGG abt, abt__L

Formed in:
- L-Lyxitol [outside] <=> L-Lyxitol [inside] (rxn05483)
- H+ [outside] + L-Lyxitol [outside] <=> H+ [inside] + L-Lyxitol [inside] (rxn12623)
- H2O [inside] + ATP [inside] + L-Lyxitol [outside] => ADP [inside] + Phosphate [inside] + H+ [inside] + L-Lyxitol [inside] (rxn29772)
Consumed in:
- NAD + L-Lyxitol <=> NADH + H+ + L-Arabinose (rxn01290, EC 1.1.1.21)
- NADP + L-Lyxitol <=> NADPH + H+ + L-Arabinose (rxn01291, EC 1.1.1.21)
- NAD + L-Lyxitol <=> NADH + H+ + L-Lyxulose (rxn01391, EC 1.1.1.12)
- NAD + L-Lyxitol <=> NADH + H+ + L-Ribulose (rxn01764, EC 1.1.1.13)
- NAD + L-Lyxitol <=> NADH + H+ + beta-L-Arabinose (rxn15238, EC 1.1.1.21)
- NAD + L-Lyxitol <=> NADH + H+ + alpha-L-Arabinose (rxn15239, EC 1.1.1.21)
- NADP + L-Lyxitol <=> NADPH + H+ + beta-L-Arabinose (rxn15240, EC 1.1.1.21)
- NADP + L-Lyxitol <=> NADPH + H+ + alpha-L-Arabinose (rxn15241, EC 1.1.1.21)
- NADP + L-Lyxitol <=> NADPH + H+ + L-ARABINOSE (rxn25135, EC 1.1.1.21)
- NADP + L-Lyxitol <=> NADPH + H+ + beta-D-Ribofuranose (rxn37662, EC 1.1.1.21)
- NAD + L-Lyxitol <=> NADH + H+ + beta-D-Ribofuranose (rxn37663, EC 1.1.1.21)
- NAD + L-Lyxitol <=> NADH + H+ + L-ARABINOSE (rxn57773)